Reaction: 45 UDP-N-acetyl-alpha-D-galactosamine (MNXM1100890) + 45 UDP-alpha-D-glucuronate (MNXM1104890) = 45 UDP (MNXM1102128) + 45 UMP (MNXM1104823) + Teichuronic acid GlcA GalNac 45 repeating unit (MNXM169210)
Not balanced or not checked.

The same reaction in each source database:
- BiGG: 45 H+ + 45 UDP C9H11N2O12P2 + 45 UMP C9H11N2O9P + Teichuronic acid  GlcA  GalNac  45 repeating unit  C630H945N45O630P45 = 45 UDP-D-glucuronate + 45 UDP N acetyl D galactosamine C17H25N3O17P2

Names: Teichuronic acid n45 unlinked GalNAc GlcA repeated

Source identifiers: BiGG TEICH45
MetaNetX MNXR138857
